FAD biosynthesis in Shigella flexneri

Class: Cofactor biosynthesis

Sub-pathway: FAD from FMN
Step 1 of 1: Bifunctional riboflavin kinase/FMN adenylyltransferase, gene ribF (SF0021), UniProt P0AG43, EC 2.7.1.26, 2.7.7.2
  riboflavin + ATP = FMN + ADP + H(+) [RHEA:14357]
  FMN + ATP + H(+) = FAD + diphosphate [RHEA:17237]
  Evidence for the pathway: by similarity
